1-(9Z-octadecenoyl)-2-(9Z,12Z-octadecadienoyl)-sn-glycerol + H2O = 2-(9Z,12Z-octadecadienoyl)-glycerol + (9Z)-octadecenoate + H(+)
Rhea reaction RHEA:38523

Participants:
- 1-(9Z-octadecenoyl)-2-(9Z,12Z-octadecadienoyl)-sn-glycerol [1-oleoyl-2-linoleoyl-sn-glycerol]: CHEBI:75450; formula C39H70O5, charge 0; SMILES CCCCC/C=C\C/C=C\CCCCCCCC(=O)O[C@@H](CO)COC(=O)CCCCCCC/C=C\CCCCCCCC
- H2O [water]: CHEBI:15377; formula H2O, charge 0; SMILES O
- 2-(9Z,12Z-octadecadienoyl)-glycerol [2-linoleoylglycerol]: CHEBI:75457; formula C21H38O4, charge 0; SMILES CCCCC/C=C\C/C=C\CCCCCCCC(=O)OC(CO)CO
- (9Z)-octadecenoate [oleate]: CHEBI:30823; formula C18H33O2, charge -1; SMILES CCCCCCCC/C=C\CCCCCCCC(=O)[O-]
- H(+) [hydron]: CHEBI:15378; formula H, charge 1; SMILES [H+]
Reaction SMILES (left to right): CCCCC/C=C\C/C=C\CCCCCCCC(=O)O[C@@H](CO)COC(=O)CCCCCCC/C=C\CCCCCCCC.[H]O[H]>>CCCCC/C=C\C/C=C\CCCCCCCC(=O)OC(CO)CO.CCCCCCCC/C=C\CCCCCCCC(=O)[O-].[H+]
Status: approved, chemically balanced.
Gene Ontology function: GO:0120516 diacylglycerol lipase activity
Specific form of: a 1,2-diacyl-sn-glycerol + H2O = a 2-acylglycerol + a fatty acid + H(+) (RHEA:33275)

Enzymes curated in Swiss-Prot (6 proteins, 3 organisms):
- Homo sapiens (Human): DAGLB, Diacylglycerol lipase-beta (Q8NCG7; physiological direction left-to-right; experimental; PMID:14610053); DAGLA, Diacylglycerol lipase-alpha (Q9Y4D2; physiological direction left-to-right; experimental; PMID:14610053)
- Mus musculus (Mouse): Dagla, Diacylglycerol lipase-alpha (Q6WQJ1; physiological direction left-to-right; by similarity); Daglb, Diacylglycerol lipase-beta (Q91WC9; by similarity)
- Rattus norvegicus (Rat): Daglb, Diacylglycerol lipase-beta (P0C1S9; physiological direction left-to-right; by similarity); Dagla, Diacylglycerol lipase-alpha (Q5YLM1; physiological direction left-to-right; by similarity)

Literature: PMID:14610053
